Trolnitrate phosphate (JAN)
KEGG drug D01756
Also called: Nitretamin (TN)

[Properties]
  Formula: C6H12N4O9. 2H3PO4
  Exact mass: 480.0142
  Mol weight: 480.17

[Efficacy]
  Vasodilator

[Class]
  Cardiovascular agent
  DG01657  Nitrovasodilator

[Classification]
  Anatomical Therapeutic Chemical (ATC) classification > C CARDIOVASCULAR SYSTEM > C01 CARDIAC THERAPY > C01D VASODILATORS USED IN CARDIAC DISEASES > C01DA Organic nitrates > C01DA09 Trolnitrate
  Drug groups > Cardiovascular agent > DG01657  Nitrovasodilator

[Comment]
  Organic nitrate
  ATC code: C01DA09

[Cross-references]
  CAS: 588-42-1
  PubChem: 7848819
  ChEBI: 32268
  LigandBox: D01756
